Left side:
- 3beta-hydroxyandrost-5-en-17-one [dehydroepiandrosterone]: CHEBI:28689; formula C19H28O2, charge 0; SMILES C[C@]12CC[C@H](O)CC1=CC[C@@H]1[C@@H]2CC[C@]2(C)C(=O)CC[C@@H]12
- 3'-phosphoadenylyl sulfate [3'-phosphonato-5'-adenylyl sulfate(4−)]: CHEBI:58339; formula C10H11N5O13P2S, charge -4; SMILES Nc1ncnc2c1ncn2[C@@H]1O[C@H](COP(=O)([O-])OS(=O)(=O)[O-])[C@@H](OP(=O)([O-])[O-])[C@H]1O
Right side:
- dehydroepiandrosterone 3-sulfate [dehydroepiandrosterone sulfate(1−)]: CHEBI:57905; formula C19H27O5S, charge -1; SMILES C[C@]12CC[C@H](OS(=O)(=O)[O-])CC1=CC[C@@H]1[C@@H]2CC[C@]2(C)C(=O)CC[C@@H]12
- adenosine 3',5'-bisphosphate [adenosine 3',5'-bismonophosphate(4−)]: CHEBI:58343; formula C10H11N5O10P2, charge -4; SMILES Nc1ncnc2c1ncn2[C@@H]1O[C@H](COP(=O)([O-])[O-])[C@@H](OP(=O)([O-])[O-])[C@H]1O
- H(+) [hydron]: CHEBI:15378; formula H, charge 1; SMILES [H+]
Reaction SMILES (left to right): [H][C@@]12CC=C3C[C@@H](O)CC[C@]3(C)[C@@]1([H])CC[C@]1(C)C(=O)CC[C@@]21[H].NC1=NC=NC2=C1N=CN2[C@@H]1O[C@H](COP(=O)([O-])OS(=O)(=O)[O-])[C@@H](OP(=O)([O-])[O-])[C@H]1O>>[H][C@@]12CC=C3C[C@@H](OS(=O)(=O)[O-])CC[C@]3(C)[C@@]1([H])CC[C@]1(C)C(=O)CC[C@@]21[H].NC1=NC=NC2=C1N=CN2[C@@H]1O[C@H](COP(=O)([O-])[O-])[C@@H](OP(=O)([O-])[O-])[C@H]1O.[H+]
Status: approved, chemically balanced.

Enzymes curated in Swiss-Prot (14 proteins, 6 organisms):
- Homo sapiens (Human): SULT2B1, Sulfotransferase 2B1 (O00204; physiological direction left-to-right; experimental; PMID:12145317, PMID:16855051, PMID:21855633, PMID:9799594); SULT1E1, Sulfotransferase 1E1 (P49888; experimental; PMID:11006110); SULT2A1, Sulfotransferase 2A1 (Q06520; physiological direction left-to-right; experimental; PMID:14573603, PMID:18042734, PMID:19589875, PMID:20102295, PMID:21187059, PMID:2268288, PMID:7678732)
- Macaca fascicularis (Crab-eating macaque) (Cynomolgus monkey): SULT2A1, Sulfotransferase 2A1 (P52842; physiological direction left-to-right; experimental; PMID:31100221)
- Mus musculus (Mouse): Sult2a6, Sulfotransferase 2A6 (B2RVI8; physiological direction left-to-right; by similarity); Sult2b1, Sulfotransferase 2B1 (O35400; experimental; PMID:12639899, PMID:9647753); Sult1e1, Sulfotransferase 1E1 (P49891; by similarity); Sult2a1, Sulfotransferase 2A1 (P52843; physiological direction left-to-right; experimental; PMID:12639899)
- Rattus norvegicus (Rat): Sult2a1, Sulfotransferase 2A1 (P15709; physiological direction left-to-right; by similarity); Sult2a6, Sulfotransferase 2A6 (P22789; physiological direction left-to-right; experimental; PMID:2306259, PMID:2754334); Sult1e1, Sulfotransferase 1E1 (P52844; by similarity); Sult2b1, Sulfotransferase 2B1 (Q29YR5; experimental; PMID:16368200)
- Bos taurus (Bovine): SULT1E1, Sulfotransferase 1E1 (P19217; by similarity)
- Cavia porcellus (Guinea pig): SULT1E1, Sulfotransferase 1E1 (P49887; by similarity)

Literature: PMID:11990382, PMID:2754334, PMID:14573603, PMID:20102295, PMID:9799594, PMID:21187059

These participants make up RHEA:51216: 3beta-hydroxyandrost-5-en-17-one + 3'-phosphoadenylyl sulfate = dehydroepiandrosterone 3-sulfate + adenosine 3',5'-bisphosphate + H(+)
Cross-references: Reactome R-HSA-176631.3; MetaCyc RXN-20214
